Reaction: (Gal)4 (Glc)1 (GlcNAc)2 (LFuc)1 (Cer)1 (MNXM7941) [side 1] = (Gal)4 (Glc)1 (GlcNAc)2 (LFuc)1 (Cer)1 (MNXM7941) [side 2]
Mass and charge balanced. Transport between compartments.

The same reaction in each source database:
- BiGG: (Gal)4 (Glc)1 (GlcNAc)2 (LFuc)1 (Cer)1 [model boundary] = (Gal)4 (Glc)1 (GlcNAc)2 (LFuc)1 (Cer)1 [extracellular]
- BiGG: (Gal)4 (Glc)1 (GlcNAc)2 (LFuc)1 (Cer)1 [cytosol] = (Gal)4 (Glc)1 (GlcNAc)2 (LFuc)1 (Cer)1 [extracellular]
- BiGG: (Gal)4 (Glc)1 (GlcNAc)2 (LFuc)1 (Cer)1 [cytosol] = (Gal)4 (Glc)1 (GlcNAc)2 (LFuc)1 (Cer)1 [Golgi]

Names: (Gal)4 (Glc)1 (GlcNAc)2 (LFuc)1 (Cer)1 exchange; Blood group intracellular transport

Source identifiers: BiGG EX_galfucgalacglcgal14acglcgalgluside_hs_e, BiGG GALFUCGALACGLCGAL14ACGLCGALGLUSIDEte, BiGG GALFUCGALACGLCGAL14ACGLCGALGLUSIDEtg
MetaNetX MNXR99968
